Possible Homo sapiens genes, matched automatically to the figure's text: SERPINF2

Caption: Within the pathway, UDP-glucose/galatose pyrophosphorylase (UGGPase) is present in almost all apicomplexans with the exception for piroplasmids (e.g., Theileria and Babesia) [marked as Api(-Piro)], while trehalose-6P synthase and trehalose phosphatase (TPase) are fused as a bifunctional protein that is present in all apicomplexans with the exception for Plasmodium species [marked as Api(-Plasmo)]. Trehalase may only be present in the intestinal coccidia (Eimeria). For comparison, the mannitol cycle present only in the intestinal coccidia (represented by Eimeria tenella) is also illustrated.
Paper: Plant-Type Trehalose Synthetic Pathway in Cryptosporidium and Some Other Apicomplexans. Yonglan Yu, et al. PLoS One. 2010;5(9):e12593. PMC2935371, F1
Pathway figure: Plant-Type Trehalose Synthetic Pathway in Cryptosporidium and Some Other Apicomplexans
